Endocannabinoids
Mus musculus, Comparative Toxicogenomics Database, MeSH D063388

Endocannabinoids results in decreased expression of mRNA:
- Il1b, Il6, Tnf (PMID 16364651)

Effects on cell and tissue processes:
- [(3R)-((2,3-dihydro-5-methyl-3-((4-morpholinyl)methyl)pyrrolo-(1,2,3-de)-1,4-benzoxazin-6-yl)(1-naphthalenyl))methanone results in decreased hippocampal interneuron differentiation] inhibits the reaction [Endocannabinoids results in increased negative regulation of neurotransmitter secretion], in Interneurons, GABAergic Neurons, Presynaptic Terminals (PMID 26976041)
- [(3R)-((2,3-dihydro-5-methyl-3-((4-morpholinyl)methyl)pyrrolo-(1,2,3-de)-1,4-benzoxazin-6-yl)(1-naphthalenyl))methanone results in decreased hippocampal interneuron differentiation] inhibits the reaction [[Endocannabinoids results in increased negative regulation of neurotransmitter secretion] which results in decreased inhibitory postsynaptic potential], in CA1 Region, Hippocampal, Pyramidal Cells (PMID 26976041)
- [Endocannabinoids results in increased negative regulation of neurotransmitter secretion] which results in decreased inhibitory postsynaptic potential, in CA1 Region, Hippocampal, Pyramidal Cells (PMID 26976041)
- Endocannabinoids results in increased negative regulation of neurotransmitter secretion, in Interneurons, GABAergic Neurons, Presynaptic Terminals (PMID 26976041)
